Organism: Salmonella dublin (strain CT_02021853)

Sub-pathway: AMP from IMP
Step 1 of 2: Adenylosuccinate synthetase, gene purA (SeD_A4763), UniProt B5FRN3, EC 6.3.4.4
  IMP + L-aspartate + GTP = N(6)-(1,2-dicarboxyethyl)-AMP + GDP + phosphate + 2 H(+) [RHEA:15753]
  Cofactors: Mg(2+)
  Location: Cytoplasm
  Function: Plays an important role in the de novo pathway of purine nucleotide biosynthesis. Catalyzes the first committed step in the biosynthesis of AMP from IMP.
  Evidence for the pathway: by sequence model

Pathway: AMP biosynthesis via de novo pathway (purine metabolism) in Salmonella dublin (strain CT_02021853).
